NDUFA12 (Homo sapiens): relations recorded in Comparative Toxicogenomics Database
Gene-to-gene relations here were derived automatically, often by joining two papers through a shared chemical. They need not mean that one gene acts on the other.

NDUFA12 has its expression controlled by PON1 [PMID 21673326].
NDUFA12 has its state changed by AQP7 [PMID 11972053, 32406909]; AQP9 [PMID 11972053, 19341753, 32406909]; AS3MT [PMID 28537708, 32406909]; CTSL [PMID 23968587, 32406909]; GSTO1 [PMID 16930657, 32406909]; PNP [PMID 12928150, 19248796, 32406909]; SLCO1B1 [PMID 16479312, 32406909].
NDUFA12 is affected by 2,3,7,8-tetrachlorodibenzodioxine [PMID 23152189]; Arsenic Trioxide [PMID 25419056]; Bisphenol B [PMID 34186270]; CGP 52608 [PMID 28238834]; arsenite(3-) [PMID 32406909]; atrazine [PMID 22378314]; bisphenol A [PMID 29275510, 30248606, 37567409]; cadmium atom [PMID 35301059]; chloropicrin [PMID 26352163]; crocidolite asbestos [PMID 29523930]; diuron [PMID 35967413]; doxorubicin [PMID 29803840]; isobutanol [PMID 29432896]; lipopolysaccharide [PMID 31059760]; ozone [PMID 35430440]; paracetamol [PMID 31059760, 33387578]; perfluorooctanoic acid [PMID 26879310]; protein kinase inhibitor [PMID 28003376]; sunitinib [PMID 31533062]; temozolomide [PMID 31758290]; thapsigargin [PMID 22378314]; tunicamycin [PMID 22378314]; valproic acid [PMID 25979313].
NDUFA12 is in a complex with G3BP1; RORA.